Diagram summarizing the role of HERG1 in promoting ESCC progression via TXNDC5
HERG1 promotes esophageal squamous cell carcinoma growth and metastasis through TXNDC5 by activating the PI3K/AKT pathway. Hongqiang Wang, et al. J Exp Clin Cancer Res. 2019;38:324. PMC6647263, F8

Diagram summarizing the role of HERG1 in promoting ESCC progression via TXNDC5. HERG1 promotes the phosphorylation of PI3K and AKT and, in turn, potentiates TXNDC5 expression, resulting in acceleration of the cell cycle process, inhibition of cell apoptosis, and induction of the EMT, consequently boosting ESCC cell proliferation, migration, and invasion, therefore affecting the prognosis of ESCC patients

Candidate Homo sapiens genes, from OCR of the figure and alias matching: WARS1, PIK3CA, PIK3CB, PIK3CD, PIK3CG, PIK3R3, PIK3R4, PIK3R5, PIK3R6, PIK3R1, PIK3R2, AKT1, AKT2, AKT3, TXNDC5, KCNH2, ITK, SLC22A3
